Organism: Mus musculus
Source: CORUM
Cell line: fibroblasts
Purification: electrophoretic mobility shift assay
Reference: PMID 21613214

Subunits (3):
- Clock (clock circadian regulator): Circadian locomoter output cycles protein kaput
- Bmal1 (basic helix-loop-helix ARNT like 1): Aryl hydrocarbon receptor nuclear translocator-like protein 1
- Cry2 (cryptochrome circadian regulator 2): Cryptochrome-2

Complex: Clock-Bmal1-Cry2 complex
CLOCK:BMAL1 binds to an E-box sequence in DNA and CRY binds stably to the CLOCK:BMAL1:E-box ternary complex independently of PER.
Synonyms: Arntl-Clock-Cry2-(DNA-E-box) complex
Functions: circadian rhythm; CLOCK-BMAL transcription complex; nucleus; E-box binding
